Category: Membrane
Organism: Homo sapiens
Source: Wang, location

Members (277):
- ACHE, ACVRL1, ADAM12, ADCY5, ADORA1, ADORA2A, ADRA1A, ADRA2A, ADRB2, AGTR1, AGTR2, AR, ASAH1, ASAP1, ATP2B1, BCL2L10, BDKRB1, BFAR, BMPR1A, BMPR1B, BMPR2, CACNA1A, CACNA1B, CACNA1C, CACNA1E, CALM1, CALM2, CALM3, CAV2, CCR3, CCR5, CD14, CD151, CD19, CD28, CD36, CD3E, CD4, CD40, CD40LG, CD44, CD47, CD8A, CDC42BPA, CDH2, CEACAM1, CHRM1, CHRM2, CHRM4, CHRNA7
- CHRNE, CLCA1, CLCA2, CNGA2, CNR1, CNR2, CNTN1, CNTN2, CNTNAP1, CREBBP, CSF1R, CSF2RB, CSK, CTLA4, CXCR4, CYTH3, DKK2, DLL1, DLL4, DNAJA2, DRD1, DRD2, DRD3, DVL1, EDNRA, EFNB2, EGFR, ENG, EPHA2, EPOR, EPS15, ERBB2, ERBB3, F2R, F2RL1, FAIM2, FARP1, FAS, FCER1A, FGFR2, FGFR3, FLT4, FRS2, FSHR, FZD1, FZD2, FZD4, FZD5, FZD6, FZD7
- FZD8, FZD9, GABBR1, GABRA1, GAS1, GHR, GJA1, GLRA1, GPHN, GPR182, GRIA1, GRIK1, GRIN2A, GRM1, GRM7, GUCY1B1, HCST, HGS, HTR1A, HTR2A, HTR2C, HTR4, IFNAR1, IFNGR1, IGF1R, IL12RB2, IL13RA1, IL13RA2, IL1R1, IL2RG, IL4R, IL6R, IL6ST, INPP5A, INSR, ITGA1, ITGA6, ITGA9, ITGB1, ITGB3, ITGB4, ITM2B, JAG1, KCNA1, KCNA2, KCNA4, KCND1, KCND2, KCNJ10, KCNJ2
- KCNJ3, KCNJ4, KDR, KIR2DL1, KIT, KLRK1, KREMEN1, L1CAM, LEPR, LIN7A, LMOD1, LPAR1, LPAR2, LPAR3, LPL, LRP1, LRP5, LRP6, LRP8, MACROD1, MAGEA1, MAGI3, MAP3K13, MPDZ, MST1R, MUSK, MYD88, NCR1, NFASC, NGFR, NLGN1, NOTCH2, NOTCH3, NOTCH4, NRCAM, NTRK1, NTRK2, NUMB, OPRD1, OPRK1, OPRL1, OPRM1, ORAI1, PAG1, PARD3, PAWR, PDE2A, PDGFRA, PDGFRB, PGRMC1
- PHKA2, PLAGL1, PLCD1, PLCG1, PLCG2, PLCL1, PLEC, PPARG, PRKCD, PRNP, PSEN1, PTAFR, PTCH1, PTCH2, PTPRC, PTPRN, PTPRO, PTPRR, PTPRU, RAPGEF5, RASGRP2, RBP1, ROR2, RYK, S1PR1, SDC1, SDC2, SHB, SLC1A3, SLC25A4, SLC2A4, SLC52A2, SLC6A13, SLC6A9, SMO, SMPD1, SMPD2, SOAT1, SPHK2, SPRED1, SPRED2, SRC, SSTR1, SSTR2, STEAP3, TAS2R38, TAX1BP3, TGFB1I1, TGFBR1, TGFBR2
- TGFBR3, TGFBRAP1, TLR1, TLR10, TLR2, TLR3, TLR4, TLR5, TLR6, TLR7, TLR8, TLR9, TNFRSF10A, TNFRSF10B, TNFRSF1A, TNFRSF1B, TNFRSF25, TNFRSF6B, TNFRSF9, TNFSF9, TREH, VANGL2, VIPR2, VLDLR, XRCC6, ZFYVE9, ZYX